Relations of Homo sapiens KCNAB2 in PhosphoSitePlus, through Pathway Commons

KCNAB2 has its phosphorylation controlled by CDK2 [PMID 12604245, 21357749, 24719451]; CDK5 [PMID 12604245, 21357749, 24719451]; PRKCA [PMID 12604245, 23749302].